Type: protein
Organism: Homo sapiens

Targets:
1. [this protein] up-regulates GLI1 (indirect). PMID 11238441
2. [this protein] up-regulates GLI3 (indirect). PMID 11238441
3. [this protein] up-regulates GLI1 by relocalization. PMID 11238441
4. [this protein] up-regulates GLI3 by relocalization. PMID 11238441

Regulator: ZIC1
Identifier: Q15915
Protein name: Zinc finger protein ZIC 1